A lipid-related gene of Macaca mulatta (LIPID MAPS Proteome Database).

Domains: Glucose/ribitol dehydrogenase; NAD(P)-binding domain; Short-chain dehydrogenase/reductase, conserved site; Short-chain dehydrogenase/reductase SDR

Together, these records describe Dhrs7, dehydrogenase/reductase (SDR family) member 7 (Macaca mulatta).